Regulation of systemic iron homeostasis
Of mice and men: the iron age. Sophie Vaulont, et al. J Clin Invest. 2005 Aug 1;115(8):2079-2082. PMC1180554, F1

Regulation of systemic iron homeostasis. Increased diferric transferrin, Fe2-Tf, is detected by the liver via an as-yet unknown complex regulatory pathway involving HFE, TFR2, and HJV. Hepatocytes respond to this signal by inducing HAMP expression and hepcidin secretion. Circulating hepcidin acts in turn to diminish dietary iron absorption by the enterocytes and iron recycling by the macrophages through the internalization of ferroportin, which blocks iron export. As a consequence, serum iron decreases. As a feedback response, hepcidin synthesis is downregulated, which allows ferroportin molecules to be displayed on the surface of the target cells. In classical and juvenile hemochromatosis the mutations in HFE, TFR2, and HJV lead to abnormal hepcidin regulation, hypohepcidinemia, and ferroportin hyperactivity. The latter results in increased iron absorption and uncontrolled iron release from macrophages, 2 defects characteristic of hereditary hemochromatosis. DMT1, divalent metal transporter 1.
